MNXR104159: Iduronate-2-sulfatase, lysosomal

Reaction: Heparan sulfate, degradation product 15 + H2O = Heparan sulfate, degradation product 16 + sulfate
Not balanced or not checked.

The same reaction in each source database:
- BiGG S2TASE1ly (Iduronate-2-sulfatase, lysosomal): H+ + Heparan sulfate, degradation product 16 + Sulfate = H2O H2O + Heparan sulfate, degradation product 15
